Relations of Homo sapiens MIR190B in Comparative Toxicogenomics Database, through Pathway Commons

MIR190B is affected by (-)-citrinin [PMID 30428381]; (S)-colchicine [PMID 35134991]; DDT [PMID 30421125]; Mercury [PMID 26252056]; benzo[a]pyrene [PMID 27901495]; chenodeoxycholic acid [PMID 27174168]; chromium(6+) [PMID 35101437]; lead(0) [PMID 26252056]; ochratoxin A [PMID 30428381]; sodium arsenite [PMID 28972549].